Relations of Homo sapiens VCX3A in Comparative Toxicogenomics Database, through Pathway Commons
Pathway Commons computed the links between genes from records about chemicals. Many just mean that two genes share a chemical or a treatment in the cited papers.

VCX3A is affected by CGP 52608 [PMID 28238834]; aflatoxin B1 [PMID 27153756]; benzo[a]pyrene [PMID 22316170, 27901495]; cisplatin [PMID 21791302]; copper(II) oxide [PMID 22077320]; copper(II) sulfate [PMID 19549813]; panobinostat [PMID 21791302]; paracetamol [PMID 26690555]; phenobarbital [PMID 19159669]; valproic acid [PMID 29154799].
VCX3A is in a complex with RORA.